Pathway figure: The GacS/A-RsmA Signal Transduction Pathway Controls the Synthesis of Alkylresorcinol Lipids that Replace Membrane Phospholipids during Encystment of Azotobacter vinelandii SW136
Paper: The GacS/A-RsmA Signal Transduction Pathway Controls the Synthesis of Alkylresorcinol Lipids that Replace Membrane Phospholipids during Encystment of Azotobacter vinelandii SW136. Yanet Romero, et al. PLoS One. 2016;11(4):e0153266. PMC4824345, F7
Text mining of the figure suggests these Homo sapiens genes: ARSB, ARSA, ARSD

Caption: The regulatory protein GacA controls ARs synthesis by two different pathways, one dependent on the Rsm system, that regulates the expression of the transcriptional activator ArpR, and a second pathway that positively controls expression of the ars biosynthetic genes independently of these regulators. Dashed lines indicate unknown intermediates or unknown mechanism of regulation.
